L-methionine biosynthesis via de novo pathway in Mycobacterium ulcerans (strain Agy99)

Class: Amino-acid biosynthesis

Sub-pathway: O-acetyl-L-homoserine from L-homoserine
Step 1 of 1: Homoserine O-acetyltransferase, gene metXA (MUL_1437), UniProt A0PNQ1, EC 2.3.1.31
  L-homoserine + acetyl-CoA = O-acetyl-L-homoserine + CoA [RHEA:13701]
  Location: Cytoplasm
  Function: Transfers an acetyl group from acetyl-CoA to L-homoserine, forming acetyl-L-homoserine.
  Evidence for the pathway: by sequence model
